One subsystem of OptFlux repository model iOD907, a genome-scale metabolic model of Kluyveromyces lactis NRRL Y-1140: 2 reactions and 3 genes.

1. R02569 C4 (Acetyl-CoA+EnzymeN6-(dihydrolipoyl)lysine<=>CoA+[Dihydrolipoyllysine-residueacetyltransferase]S-acetyldihydrolipoyllysine), EC 2.3.1.12
   C00024 Acetyl-CoA + C15973_Enzyme N6-(dihydrolipoyl)lysine_C8H16NOS2R <=> C16255_[Dihydrolipoyllysine-residue acetyltransferase] S-acetyldihydrolipoyllysine_C10H18NO2S2R + C00010 CoA  (mitochondrial)
   Genes: PDA2_KLULA_KLLA0F04741g
   KEGG R02569

2. R03270 C4 (2-(alpha-Hydroxyethyl)thiaminediphosphate+EnzymeN6-(lipoyl)lysine=>[Dihydrolipoyllysine-residueacetyltransferase]S-acetyldihydrolipoyllysine+Thiamindiphosphate), EC 1.2.4.1
   C05125_2-(alpha-Hydroxyethyl)thiamine diphosphate_C14H23N4O8P2S + C15972_Enzyme N6-(lipoyl)lysine_C8H14NOS2R => C16255_[Dihydrolipoyllysine-residue acetyltransferase] S-acetyldihydrolipoyllysine_C10H18NO2S2R + C00068_Thiamin diphosphate_C12H19N4O7P2S  (mitochondrial)
   Genes: PDA1_KLLA0F12001g or PDB1_KLULA_KLLA0F09603g
   KEGG R03270

Genes: PDA2_KLULA_KLLA0F04741g, PDA1_KLLA0F12001g, PDB1_KLULA_KLLA0F09603g

Subsystem: Citrate cycle (TCA cycle) and Glycolysis / Gluconeogenesis and Pyruvate metabolism